Tnfsf14 (MGI:MGI:1355317)
GO-CAM causal activity model. Organism: Mus musculus.

Annotated activities:
- Tnfsf14 acts causally upstream of or within T cell costimulation [direct assay: PMID 15568026]
- Tnfsf14 acts causally upstream of or within positive regulation of myoblast fusion [mutant phenotype: PMID 23844157]
- Tnfsf14 acts causally upstream of or within positive regulation of T cell chemotaxis [direct assay: PMID 21236258]
- Tnfsf14 acts causally upstream of or within positive regulation of myoblast differentiation [mutant phenotype: PMID 23844157]
Other statements:
- Tnfsf14 (located in plasma membrane) [author statement supported by traceable reference: PMID 10687308]